ALAS2: pathway-derived functional interactions
Reactome functional interaction network. Organism: Homo sapiens.

- ALAS2 is acted on by [expression control] HIF1A.